# Tolazoline (INN)
KEGG drug D08614
Also called: Tolazine [veterinary] (TN)

Properties
- Formula: C10H12N2
- Exact mass: 160.1000
- Mol weight: 160.22

Efficacy
- Vasodilator (peripheral), alpha-Adrenergic receptor antagonist

Targets
- ADRA1
- ADRA2

Pathways of the targets
- Neuroactive ligand-receptor interaction (hsa04080)
- Adrenergic signaling in cardiomyocytes (hsa04261)
- Vascular smooth muscle contraction (hsa04270)

Class
- Cardiovascular agent
- DG01466  Adrenergic receptor antagonist
- DG01465  alpha-Adrenergic receptor antagonist

Classification
- Anatomical Therapeutic Chemical (ATC) classification > C CARDIOVASCULAR SYSTEM > C04 PERIPHERAL VASODILATORS > C04A PERIPHERAL VASODILATORS > C04AB Imidazoline derivatives > C04AB02 Tolazoline
- Anatomical Therapeutic Chemical (ATC) classification > M MUSCULO-SKELETAL SYSTEM > M02 TOPICAL PRODUCTS FOR JOINT AND MUSCULAR PAIN > M02A TOPICAL PRODUCTS FOR JOINT AND MUSCULAR PAIN > M02AX Other topical products for joint and muscular pain > M02AX02 Tolazoline
- Drug groups > Cardiovascular agent > DG01466  Adrenergic receptor antagonist > DG01465  alpha-Adrenergic receptor antagonist > DG00281  Tolazoline
- Target-based classification of drugs > G Protein-coupled receptors > Rhodopsin family > Adrenaline > ADRA1
- Target-based classification of drugs > G Protein-coupled receptors > Rhodopsin family > Adrenaline > ADRA2

Comment
- Imidazoline derivative
- Same as: C07147
- ATC code: C04AB02 M02AX02
- Chemical structure group: DG00281

Cross-references
- CAS: 59-98-3
- PubChem: 96025298
- ChEBI: 28502
- LigandBox: D08614
- NIKKAJI: J4.796A
